# FLT3LG mutation
KEGG variant 2323v1, Homo sapiens
Type: Loss of function
Gene: FLT3LG  fms-related tyrosine kinase 3 ligand isoform 1 precursor

## Variations
- mutations; OmimVar: 600007

## Networks
- MAPK signaling (nt06526)

## Diseases
- Primary immunodeficiency disease (H01725)

## References
- Momenilandi M et al. FLT3L governs the development of partially overlapping hematopoietic lineages in humans and mice. Cell 187:2817-2837.e31 (2024) doi:10.1016/j.cell.2024.04.009
- Grafone T et al. An overview on the role of FLT3-tyrosine kinase receptor in acute myeloid leukemia: biology and treatment. Oncol Rev 6:e8 (2012) doi:10.4081/oncol.2012.e8
